Text mining of the figure suggests these Homo sapiens genes: AHR, HSP90AA1, HSP90B1, TRAP1, HSP90AB1, AIP, ARNT, MIA3, SLC45A2, PPIG, CYP17A1, CYP19A1, CYP20A1, CYP21A2, CYP24A1, CYP39A1, TBXAS1, CYP46A1, CYP51A1, CYP1A1, CYP1A2, CYP1B1, CYP11A1, CYP11B1, CYP11B2, CYP2A13, CYP2A6, CYP2A7, CYP2B6, CYP2C18, CYP2C19, CYP2C8, CYP2C9, CYP2D6, CYP2D7, CYP2E1, CYP2F1, CYP2J2, CYP2R1, CYP2S1, CYP2U1, CYP2W1, CYP26A1, CYP26B1, CYP26C1, CYP27A1, CYP27B1, CYP27C1, CYP3A4, CYP3A43, CYP3A5, CYP3A7, CYP4A11, CYP4A22, CYP4B1, CYP4F11, CYP4F12, CYP4F2, CYP4F22, CYP4F3, CYP4F8, CYP4V2, CYP4X1, CYP4Z1, CYP7A1, CYP7B1, CYP8B1, PTGIS

Caption: Aryl hydrocarbon receptor signaling pathway
Paper: The role of endogenous aryl hydrocarbon receptor signaling in cardiovascular physiology. Nan Zhang. J Cardiovasc Dis Res. 2011 Apr-Jun;2(2):91-95. PMC3144625, F1
Pathway figure: Aryl hydrocarbon receptor signaling pathway
